MNXR102418: Exchange of O-Propanoylcarnitine

Reaction: O-propanoyl-(R)-carnitine [side 1] = O-propanoyl-(R)-carnitine [side 2]
Mass and charge balanced. Transport between compartments.
Compounds:
- O-propanoyl-(R)-carnitine (MNXM1105887; chebi:53210), C10H19NO4, charge 0, SMILES CCC(=O)O[C@H](CC(=O)[O-])C[N+](C)(C)C

The same reaction in each source database:
- BiGG EX_pcrn_e (Exchange of O-Propanoylcarnitine): Propionyl-carnitine [model boundary] = Propionyl-carnitine [extracellular]
- BiGG HC02149td (Transport of O-Propanoylcarnitine, Sodium Symport): Propionyl-carnitine [extracellular] = Propionyl-carnitine [cytosol]
- BiGG PCRNtc (Transport into the cytosol from peroxisome (carnitine)): Propionyl-carnitine [cytosol] = Propionyl-carnitine [peroxisome]
- BiGG PCRNtm (Transport into the mitochondria from cytosol (carnitine)): Propionyl-carnitine [mitochondrion] = Propionyl-carnitine [cytosol]
- Rhea 74327: O-propanoyl-(R)-carnitine(in) = O-propanoyl-(R)-carnitine(out)
- VMH HC02149td: propionyl-carnitine [cytosol] => propionyl-carnitine [extracellular]
- VMH PCRNtc: propionyl-carnitine [peroxisome] => propionyl-carnitine [cytosol]
- VMH PCRNtm: propionyl-carnitine [cytosol] => propionyl-carnitine [mitochondrion]
- VMH PCRNtr: propionyl-carnitine [extracellular] => propionyl-carnitine [cytosol]
